ZntR regulon
Enterobacter sp. 638, RegPrecise 3

Biological process: Zinc resistance
Effector: Zinc ion, (Zn2+)
Regulator family: MerR
Regulator locus tag: Ent638_3724
Regulog: ZntR - Enterobacteriales
Regulator type: Transcription factor
Regulation mode: activator
Size: 1 genes in 1 operons
Method: comparative genomics reconstruction; positions are relative to the first gene's start codon

Regulated operons:
- zntA. Site: ACTCTGGAGTCGACTCCAGAGT at -66 (score 7.7). Genes: zntA (Ent638_3873): Lead, cadmium, zinc and mercury transporting ATPase (EC 3.6.3.3) (EC 3.6.3.5); Copper-translocating P-type ATPase (EC 3.6.3.4).
